Receptor: PCDHB7
Organism: Homo sapiens
Protein name: Protocadherin beta-7

Ligands in cell-cell communication lists:
1. CNTN1 (Contactin-1): listed by Cellinker (via LIANA), NicheNet v2
2. PCDHB7 (Protocadherin beta-7): listed by CellChatDB v2, ConnectomeDB2025; PCDH signalling; cell-cell contact; inferred from the human pair; PMID 35253643, 32694982, 25171406